MNXR154323: Acyl-CoA: diacylglycerol acyltransferase (16:0/14:0/16:0)

Reaction: 1,2-Diacyl-sn-glycerol(16:0/14:0) + hexadecanoyl-CoA = Triacylglycerol (16:0/14:0/16:0) + CoA
Not balanced or not checked.
Compounds:
- 1,2-Diacyl-sn-glycerol(16:0/14:0) (MNXM1091510; biggM:12dgr160140)
- hexadecanoyl-CoA (MNXM1106160; chebi:57379), C37H62N7O17P3S, charge -4, SMILES CCCCCCCCCCCCCCCC(=O)SCCNC(=O)CCNC(=O)[C@H](O)C(C)(C)COP(=O)([O-])OP(=O)([O-])OC[C@H]1O[C@@H](N2C=NC3=C2N=CN=C3N)[C@H](O)[C@@H]1OP(=O)([O-])[O-]
- Triacylglycerol (16:0/14:0/16:0) (MNXM1094172; biggM:tag160140160)
- CoA (MNXM727276; chebi:57287), C21H32N7O16P3S, charge -4, SMILES CC(C)(COP(=O)([O-])OP(=O)([O-])OC[C@H]1O[C@@H](N2C=NC3=C2N=CN=C3N)[C@H](O)[C@@H]1OP(=O)([O-])[O-])[C@@H](O)C(=O)NCCC(=O)NCCS

The same reaction in each source database:
- BiGG ACOADAGAT_PALM_MYRS_PALM_c (Acyl-CoA: diacylglycerol acyltransferase (16:0/14:0/16:0)): Coenzyme A + Triacylglycerol (16:0/14:0/16:0) = Palmitoyl-CoA (n-C16:0CoA) + 1,2-Diacyl-sn-glycerol(16:0/14:0)
